Organism: Homo sapiens
Category: Metabolite Pathway / Drug Action

## Summary
Omeprazole, sold as Prilosec. Losec and Zegerid, is a proton pump inhibitor (PPI) class drug that suppresses the final step in gastric acid production, and was the first proton pump inhibitor to e developed. In this pathway, omeprazole is taken orally and is oxidized in the stomach to form the active metabolite of omeprazole. This active metabolite then binds covalently to the potassium-transporting ATPase protein subunits, found at the secretory surface of the gastric parietal cell, preventing any stimulus. Because the drug binds covalently, its effects are dose-dependent and last much longer than similar drugs that bind to the protein non-covalently. This is because additional ATPase enzymes must be created to replace the ones covalently bound by pantoprazole. Omeprazole is used to manage gastroesophageal reflux disease, to prevent stomach ulcers, and can be used to help treat the effects of a H. pylori infection.

## Reactions
1. Transport: Chloride ion [Cytosol] => Chloride ion [Extracellular Space]; transporter: Chloride intracellular channel protein 2 (CLIC2)
2. Adenosine triphosphate [Cytoplasm] + Water [Cytoplasm] + Hydrogen Ion [Cytoplasm] + Potassium [Extracellular Space] => Adenosine diphosphate [Cytoplasm] + Phosphate [Cytoplasm] + Hydrogen Ion [Extracellular Space] + Potassium [Cytoplasm]; catalyst: H(+)/K(+) ATPase subunit (ATP4B, ATP4A) in Cell Membrane; EC 3.6.3.10
3. Omeprazole + Hydrogen => Active Metabolite of Omeprazole; in Cytosol
4. Carbon dioxide + Water => Hydrogen Ion + Hydrogen carbonate; catalyst: Carbonic anhydrase 1 (CA1); EC 4.2.1.1; in Cytoplasm
5. Transport: Hydrogen carbonate [Cytoplasm] => Hydrogen carbonate

## Regulation
Inhibition (-): H(+)/K(+) ATPase subunit (ATP4A, ATP4B) [Cytosol]; Active Metabolite of Omeprazole [Cytosol]; Inibition of Gastric H(+)/K(+) ATPase subunit
Activation (+): Histamine H2 receptor (HRH2) [Cell Membrane]; Histamine Activation of Histamine H2 Receptor; Histamine [Cell Membrane]
Activation (+): Gastrin Activation of Gastrin/cholecystokinin type B receptor; Gastrin/cholecystokinin type B receptor (CCKBR) [Cell Membrane]; Gastrin (GAST) [Cell Membrane]
Activation (+): H(+)/K(+) ATPase subunit (ATP4B, ATP4A); G-Protein Signaling Cascade; Gastrin/cholecystokinin type B receptor (CCKBR)
Inhibition (-): Somatostatin receptor type 4 (SSTR4); Somatostatin inhibition of Somatostatin receptor type 4; Somatostatin (SST)
Activation (+): Muscarinic acetylcholine receptor M3 (CHRM3); Acetylcholine; Acetylcholine activation of Muscarinic acetylcholine receptor M3

## Linked pathways
Histamine Activation of Histamine H2 Receptor; Gastrin Activation of Gastrin/cholecystokinin type B receptor; Somatostatin inhibition of Somatostatin receptor type 4; Acetylcholine activation of Muscarinic acetylcholine receptor M3; G-Protein Signaling Cascade (SMP0000751) via H(+)/K(+) ATPase subunit, Muscarinic acetylcholine receptor M3, Histamine H2 receptor; Inibition of Gastric H(+)/K(+) ATPase subunit

## Proteins
Potassium-transporting ATPase subunit beta (ATP4B, P51164); Potassium-transporting ATPase alpha chain 1 (ATP4A, P20648); Chloride intracellular channel protein 2 (CLIC2, O15247); Somatostatin receptor type 4 (SSTR4, P31391); Gastrin (GAST, P01350); Muscarinic acetylcholine receptor M3 (CHRM3, P20309); Histamine H2 receptor (HRH2, P25021); Gastrin/cholecystokinin type B receptor (CCKBR, P32239); Somatostatin (SST, P61278); Carbonic anhydrase 1 (CA1, P00915)

## Metabolites
Acetylcholine; Active Metabolite of Omeprazole; Adenosine diphosphate; Adenosine triphosphate; Carbon dioxide; Chloride ion; Histamine; Hydrogen; Hydrogen Ion; Hydrogen carbonate; Omeprazole; Phosphate; Potassium; Water

## References
PMID 10963283, PMID 18679668, PMID 1656976, PMID 15057823, PMID 15489334, PMID 2160952, PMID 2176086, PMID 15057824, PMID 9339381

Pathway: Omeprazole Action Pathway (old) (SMP0000226, PW000316)